Organism: Plasmodium falciparum 3D7
Source: Malaria Parasite Metabolic Pathways (MPMP)

Proteins in the map:
- PF3D7_0925700: histone deacetylase 1
- PF3D7_0711400
- PF3D7_1008000: histone deacetylase 2
- PF3D7_1472200: histone deacetylase, putative
- PF3D7_0920800: inosine-5'-monophosphate dehydrogenase
- PF3D7_1467300: 1-deoxy-D-xylulose 5-phosphate reductoisomerase
- PF3D7_1324900: L-lactate dehydrogenase
- PF3D7_1325200: lactate dehydrogenase
- PF3D7_1439400: cytochrome b-c1 complex subunit Rieske, putative
- PF3D7_0211300: ubiquinol-cytochrome-c reductase complex assembly factor 1, putative
- PF3D7_0104400
- PF3D7_1405600: ribonucleoside-diphosphate reductase small chain, putative
- PF3D7_1437200: ribonucleoside-diphosphate reductase large subunit, putative
- PF3D7_1015800: ribonucleoside-diphosphate reductase small chain, putative
- PF3D7_1312600: 2-oxoisovalerate dehydrogenase subunit alpha, mitochondrial, putative
- PF3D7_0615100: enoyl-acyl carrier reductase
- PF3D7_0603300: dihydroorotate dehydrogenase
- PF3D7_1028100: protoporphyrinogen oxidase
- PF3D7_0611100: succinate dehydrogenase subunit 3, putative
- PF3D7_1034400: flavoprotein subunit of succinate dehydrogenase
- PF3D7_1212800: succinate dehydrogenase [ubiquinone] iron-sulfur subunit, mitochondrial
- PF3D7_1010300: succinate dehydrogenase subunit 4, putative
- PF3D7_0417200
- PF3D7_0630700: bifunctional methylenetetrahydrofolate dehydrogenase/cyclohydrolase, putative
- PF3D7_0915000
- PF3D7_1419800: glutathione reductase
- PF3D7_0923800
- PF3D7_1236800: protein-s-isoprenylcysteine o-methyltransferase
- PF3D7_0724300
- PF3D7_1344800: aspartate carbamoyltransferase
- PF3D7_1337200: 1-deoxy-D-xylulose 5-phosphate synthase
- PF3D7_1212500: glycerol-3-phosphate 1-O-acyltransferase
- PF3D7_1318200: glycerol-3-phosphate 1-O-acyltransferase, putative
- PF3D7_0508200: longevity-assurance (LAG1) protein, putative
- PF3D7_1403700: translocation associated membrane protein, putative
- PF3D7_1246100
- PF3D7_0626300: 3-oxoacyl-acyl-carrier protein synthase I/II
- PF3D7_1415700: serine palmitoyltransferase, putative
- PF3D7_0513300
- PF3D7_0512700: orotate phosphoribosyltransferase
- PF3D7_1012400: hypoxanthine-guanine phosphoribosyltransferase
- PF3D7_1128400: geranylgeranyl pyrophosphate synthase, putative
- PF3D7_0810800: hydroxymethyldihydropterin pyrophosphokinase-dihydropteroate synthase
- PF3D7_1129000
- PF3D7_1419300: glutathione S-transferase
- PF3D7_0206300
- PF3D7_1412600: deoxyhypusine synthase
- PF3D7_1242600: protein farnesyltransferase subunit alpha
- PF3D7_1147500: protein farnesyltransferase subunit beta
- PF3D7_1401800: choline kinase
- PF3D7_0625100: sphingomyelin synthase 2, putative
- PF3D7_0625000: sphingomyelin synthase 1, putative
- PF3D7_1453800: glucose-6-phosphate dehydrogenase-6-phosphogluconolactonase
- PF3D7_0937200: lysophospholipase, putative
- PF3D7_0936700: lysophospholipase, putative
- PF3D7_0102400
- PF3D7_0702200: lysophospholipase lpl20
- PF3D7_1476800: lysophospholipase, putative
- PF3D7_1476700: lysophospholipase lpl1, lpl1
- PF3D7_1354200: phosphoinositide phosphatase sac1
- PF3D7_1111600: endonuclease/exonuclease/phosphatase family protein, putative
- PF3D7_1238600: sphingomyelin phosphodiesterase
- PF3D7_1321500
- PF3D7_1470500: cgmp-specific 3',5'-cyclic phosphodiesterase delta, putative
- PF3D7_1239000
- PF3D7_0520900: S-adenosyl-L-homocysteine hydrolase adenosylhomocysteinase
- PF3D7_1472900: dihydroorotase, putative
- PF3D7_1029600: adenosine deaminase
- PF3D7_0520600: bis(5'-nucleosyl)-tetraphosphatase [asymmetrical] Ap4A hydrolase
- PF3D7_1033100: S-adenosylmethionine decarboxylase/ornithine decarboxylase
- PF3D7_1023200: orotidine 5'-phosphate decarboxylase
- PF3D7_1444800: fructose-bisphosphate aldolase
- PF3D7_1140000: carbonic anhydrase
- PF3D7_1015900: enolase
- PF3D7_1440300: delta-aminolevulinic acid dehydratase porphobilinogen synthase, HemB
- PF3D7_1323000: beta-hydroxyacyl-ACP dehydratase
- PF3D7_0623000: chorismate synthase
- PF3D7_0206700: adenylosuccinate lyase
- PF3D7_0604700: glyoxalase I-like protein gilp
- PF3D7_1113700: glyoxalase I
- PF3D7_0209300
- PF3D7_1439900: triosephosphate isomerase
- PF3D7_0318800: triosephosphate isomerase, putative
- PF3D7_0510500: topoisomerase I
- PF3D7_1433500
- PF3D7_1365600: DNA topoisomerase 6 subunit b, putative
- PF3D7_1347100: DNA topoisomerase 3
- PF3D7_1126000: threonine--tRNA ligase
- PF3D7_1367700: alanine--tRNA ligase
- PF3D7_1324800: dihydrofolate synthase/folylpolyglutamate synthase
- PF3D7_0918900: gamma-glutamylcysteine synthetase
- PF3D7_1308200: carbamoyl phosphate synthetase
- PF3D7_1354500: adenylosuccinate synthetase
- PF3D7_1012600: GMP synthase [glutamine-hydrolyzing]
- PF3D7_1469600: acetyl-coa carboxylase

Pathway name: Gold Standard for Analyzing Malaria Drug Clinical Trials

Category: Drug > Mode of action
